NR3C1
Type: protein
Organism: Homo sapiens
Identifier: P04150
Protein name: Glucocorticoid receptor

Targets:
- NR3C1 up-regulates the quantity of DUSP1. PMID 11742987
- NR3C1 up-regulates the activity of Inflammation (phenotype) (indirect). PMID 25910399
- NR3C1 up-regulates NR3C2 (indirect). PMID 11154266
- NR3C1 down-regulates the activity of ERK1/2 (protein family) (indirect). PMID 11742987
- NR3C1 down-regulates the activity of Gbeta (protein family) (indirect). PMID 11742987
- NR3C1 down-regulates Inflammation (phenotype) (indirect). PMID 25910399
- NR3C1 down-regulates the activity of MAPK1 (indirect). PMID 11742987
- NR3C1 down-regulates the activity of MAPK14 (indirect). PMID 11742987
- NR3C1 down-regulates the activity of MAPK3 (indirect). PMID 11742987
- NR3C1 down-regulates the activity of MAPK8 (indirect). PMID 11742987
- NR3C1 up-regulates CAV1 by binding. PMID 23339905
- NR3C1 up-regulates the activity of CEBPB by binding. PMID 9428795, PMID 11279134
- NR3C1 up-regulates HDAC1 by binding. PMID 18762022
- NR3C1 up-regulates LCK by binding. PMID 16888650
- NR3C1 up-regulates STAT5A by binding. PMID 8878484
- NR3C1 down-regulates the activity of AR by binding. PMID 9162033
- NR3C1 is a component of NR3C1/STAT5A (complex). PMID 8878484
- NR3C1 up-regulates the activity of KAT2B by relocalization. PMID 32917954
- NR3C1 increases the expression of CEBPA by transcriptional regulation. PMID 27777311, PMID 11279134
- NR3C1 increases the expression of CEBPB by transcriptional regulation (indirect). PMID 27777311
- NR3C1 up-regulates the quantity of CEBPD by transcriptional regulation. PMID 1840554, PMID 10649448
- NR3C1 up-regulates the quantity of FOXO3 by transcriptional regulation. PMID 22848740
- NR3C1 up-regulates the quantity of G6P (protein family) by transcriptional regulation. PMID 26652733
- NR3C1 up-regulates the quantity of G6PC1 by transcriptional regulation. PMID 26652733
- NR3C1 increases the expression of HNF4A by transcriptional regulation. PMID 17978169
- NR3C1 up-regulates the quantity of IRAK3 by transcriptional regulation. PMID 25585690
- NR3C1 increases the expression of KLF15 by transcriptional regulation (indirect). PMID 20956975
- NR3C1 increases the expression of KLF5 by transcriptional regulation. PMID 27777311
- NR3C1 increases the expression of KLF9 by transcriptional regulation. PMID 27777311
- NR3C1 increases the expression of NCOA1 by transcriptional regulation. PMID 9590696
- NR3C1 increases the expression of NFIL3 by transcriptional regulation. PMID 19805059
- NR3C1 increases the expression of NFKBIA by transcriptional regulation (indirect). PMID 7569975
- NR3C1 increases the expression of NR2F2 by transcriptional regulation (indirect). PMID 14739255
- NR3C1 up-regulates the quantity of PCK1 by transcriptional regulation (indirect). PMID 26652733, PMID 11069927
- NR3C1 increases the expression of PER1 by transcriptional regulation. PMID 19805059
- NR3C1 increases the expression of PER2 by transcriptional regulation. PMID 19805059
- NR3C1 up-regulates the quantity of PPARG by transcriptional regulation (indirect). PMID 8754811
- NR3C1 increases the expression of PPARG by transcriptional regulation (indirect). PMID 11279134, PMID 27777311, PMID 10649448
- NR3C1 increases the expression of RXRA by transcriptional regulation (indirect). PMID 12573484
- NR3C1 up-regulates the quantity of SGK1 by transcriptional regulation (indirect). PMID 15793248
- NR3C1 increases the expression of TIMELESS by transcriptional regulation. PMID 19805059
- NR3C1 increases the expression of TRIM63 by transcriptional regulation (indirect). PMID 18612045
- NR3C1 increases the expression of TSC22D3 by transcriptional regulation (indirect). PMID 9430225
- NR3C1 increases the expression of UGT1A1 by transcriptional regulation (indirect). PMID 18172616
- NR3C1 represses the expression of ATP1B1 by transcriptional regulation. PMID 9694812
- NR3C1 represses the expression of JUN by transcriptional regulation. PMID 8639160
- NR3C1 represses the expression of MDK by transcriptional regulation. PMID 20431264
- NR3C1 represses the expression of NFKB1 by transcriptional regulation. PMID 8639160
- NR3C1 represses the expression of NR4A1 by transcriptional regulation (indirect). PMID 15591535
- NR3C1 represses the expression of NR4A2 by transcriptional regulation (indirect). PMID 15591535
- NR3C1 represses the expression of NR4A3 by transcriptional regulation (indirect). PMID 15591535
- NR3C1 represses the expression of TDO2 by transcriptional regulation. PMID 16272140